bisphenol A
Oryzias melastigma, Comparative Toxicogenomics Database, MeSH C006780

Bisphenol A results in increased expression of mRNA:
- AMH, CYP17A1, CYP19B, DNMT1, ESR1, FSHR, HSD17B14, HSD3B1, MBD2 (PMID 38643640)
- CCL11, IL1B, LERP, PTGS2, TNF (PMID 22718145)
- 1-SF (PMID 18048097)
- UGT2B15 (PMID 30373036)

Bisphenol A results in decreased expression of mRNA:
- BMP4, FGF8, GATA4, PTGS1 (PMID 22718145)
- CYP19A1 (PMID 30373036)

Bisphenol A affects the expression of mRNA:
- CYP11B, ESR2 (PMID 38643640)

Effects on cell and tissue processes:
- bisphenol A results in decreased estrogen biosynthetic process, in Body Regions (PMID 28407592)
- bisphenol A results in decreased female gonad development, in Ovary (PMID 30373036)
- bisphenol A results in increased glucuronosyltransferase activity, in Embryo, Nonmammalian (PMID 30373036)
- bisphenol A results in increased heart contraction, in Embryo, Nonmammalian (PMID 28407592, 30373036)
- bisphenol A results in increased ovarian follicle atresia, in Ovary, Ovarian Follicle (PMID 38643640)
- bisphenol A results in decreased ovarian follicle development, in Ovary (PMID 28407592, 30373036)
- bisphenol A results in increased positive regulation of female gonad development, in Ovary (PMID 38643640)
- bisphenol A results in decreased testosterone biosynthetic process, in Body Regions (PMID 28407592)
